major type 1 subunit fimbrin (pilin)
KEGG ortholog K07345
Symbol: fimA

## Pathways
- Shigellosis (map05131)
- Pertussis (map05133)

## Networks
- Apoptosis (nt06524)
- Shigella FimA to crosstalk between extrinsic and intrinsic apoptotic pathways (N00950)

## Functional classification
- KEGG Orthology (KO) > Brite Hierarchies > Protein families: signaling and cellular processes > Secretion system
- KEGG Orthology (KO) > Brite Hierarchies > Protein families: signaling and cellular processes > Bacterial motility proteins
- Secretion system > Chaperone-usher system > Type 1 pilus assembly protein
- Bacterial motility proteins > Pilus system > Fimbrial proteins

## Genes in model organisms
- Escherichia coli K-12 MG1655: yadN, elfA, ycbU, yraH, fimA
- Pseudomonas aeruginosa PAO1: cupC1, cupA1, cupB1, PA5284

## Cross-references
- COG: COG3539

## References
- Remaut H et al. Fiber formation across the bacterial outer membrane by the chaperone/usher pathway. Cell 133:640-52 (2008) doi:10.1016/j.cell.2008.03.033
